Organism: Staphylococcus aureus subsp. aureus N315
Source: RegPrecise 3
Regulator type: Transcription factor
Regulation mode: repressor
Size: 12 genes in 3 operons
Method: comparative genomics reconstruction; positions are relative to the first gene's start codon

Regulated operons:
- yhfT-yhfS-SA0535-SA0536. Site: AATGTTAACAAGATGTATTTTAAAGTTTACATT at -48 (score 7.1). Genes: yhfT (SA0533): putative long chain fatty acid-CoA ligase; yhfS (SA0534): putative acetyl-CoA c-acetyltransferase; SA0535: hypothetical protein; SA0536: hypothetical protein.
- bioY-SA2076. Site: ATTGTAAACTTTTCATTTCTTAAAGTTTACAAT at -75 (score 7.5). Genes: bioY (SA2077): biotin transporter BioY; SA2076: putative acetyltransferase.
- bioD-bioA-bioB-bioF-bioW-bioX. Site: AATGTAAACTTATTAATTATAAAAGTTTACATT at -55 (score 7.9). Genes: bioD (SA2215): dethiobiotin synthetase; bioA (SA2214): adenosylmethionine-8-amino-7-oxononanoate aminotransferase; bioB (SA2213): biotin synthase; bioF (SA2212): hypothetical protein; bioW (SA2211): hypothetical protein; bioX (SA2210): hypothetical protein.

Regulon: BirA regulon
Biological process: Biotin biosynthesis
Effector: Biotin
Regulator family: BirA
Regulator locus tag: SA1289
Regulog: BirA - Staphylococcaceae
